Dntt (MGI:MGI:98659)
GO-CAM causal activity model. Organism: Mus musculus.

Annotated activities:
- Dntt has DNA nucleotidylexotransferase activity [direct assay: PMID 8464703]
- Dntt acts causally upstream of or within DNA metabolic process [direct assay: PMID 8464703]
Other statements:
- Dntt (located in nucleus) [author statement supported by traceable reference: PMID 11938351]